deguelin
Homo sapiens, Comparative Toxicogenomics Database, MeSH C107676

Deguelin results in decreased expression of mRNA:
- ABCC5, ABCF1, ADAM12, ADAM8, AKR1B1, AKR7A2, AKT1, ALDH7A1, ALDH8A1, AMDHD2, AMER1, ANGPTL2, ANKRD20A13P, ANO10, AP2M1, AP3M1, APLP1, ARID4A, ARRDC4, ASF1B, ASGR1, ATMIN, ATP11B, ATP11C, ATP6V0E1, ATP6V1B2, B3GALT6, B3GAT1, BCL2L11, BCL2L13, BCL2L2, BID, BMF, BPHL, BRD3, BRMS1L, BZW1, C1S, C2CD5, CALCOCO1, CALM1, CALM3, CALR, CALU, CAMK2B, CANT1, CAPN1, CAPS, CARMIL1, CAST, CBLB, CBR1, CCL15, CCND3, CCNE2, CD19, CD24, CDC45, CDH10, CDH2, CDK5, CDK5R1, CEL, CEMIP2, CENPK, CETN3, CHRNA4, CHRNB2, CLDN5, CNTN1, COPS5, CORO1A, CPNE3, CRAMP1, CRK, CSNK1A1, CTNNB1, CTNND1, CTPS1, CTSS, CTTN, CXCR4, CYCS, CYP26B1, CYP2D7, DAAM1, DAXX, DBNDD2, DCX, DDC, DENND3, DFFB, DHDDS, DLL4, DNM1, DRD2, DYRK3, E2F1, EBF1, EBNA1BP2, ELAVL1, ELMOD1, ELP1, ENDOG, ENO2, EP300, EPHB2, ETNK1, ETV1, EVL, EXOSC4, FAM174A, FASN, FASTKD5, FIG4, FIRRM, FKBP14, FOXO4, FSTL1, FYN, G3BP2, G6PD, GAA, GALE, GALNT3, GAP43, GINS2, GINS3, GLDC, GLI3, GLRX, GMIP, GMPR2, GNAI2, GNPDA1, GPC1, GRIA2, GRIN2D, GRM4, GRN, GSDMB, GSTM2, GUCY2C, H2AZ2, HEXA, HNRNPM, HOMER2, HSD17B8, ID1, IFI44 (PMID 33512557)
- IFITM2, IFITM3, IGF1R, IGFBP2, IGHMBP2, IKZF1, INA, ITPR2, JUNB, KCNK1, KDM5B, KIF5C, KIT, L1CAM, LAMC2, LAMP1, LGMN, LMOD1, LOXL1, LPAR2, LSS, MAGI1, MAP1B, MAP2, MAP6, MAPK12, MAPK3, MAPRE3, MARCKS, MAT2A, MBTPS1, MCM3, MCOLN1, METRN, MLLT11, MORN2, MRPS6, MSI2, MUC1, MYBL1, MYL1, MYL4, NAT1, NAV1, NCAN, MT-ND6, NDRG1, NEFH, NEFL, NISCH, NOLC1, NOTCH3, NPDC1, NPTX1, NR2F1, NR4A2, NR5A1, NRAS, NRCAM, NRXN1, NSG1, NTRK1, NUDCD3, NUDT5, NUP85, NUP88, OLFML2B, ONECUT1, ORC3, P2RX3, PAFAH1B3, PAIP1, PCDHA1, PCDHA9, PDE1A, PDGFB, PEBP1, PEG10, PFKFB4, PFKL, PGF, PGK1, PHLDA1, PIK3R3, PINK1, PIP4K2B, PITPNA, PLCB3, PLS1, POLR2E, POP5, POU4F1, POU4F2, PPARD, PPIL1, PPP1R17, PRDX3, PRKACA, PRKAR1A, PRR7, PSEN2, PSME2, PTPRF, RAB31, RAD9A, RALGDS, RBM12B, RBX1, RELN, RHOB, RNF121, RNPC3, RTN2, RTN4IP1, SATB1, SCRN1, SDHAP2, SDK2, SEMA4B, SH3BGRL3, SIRT3, SKIC8, SKP1, SLC11A2, SLC17A6, SLC1A2, SLC25A4, SLC2A6, SLC35A5, SLC6A3, SLC75A1, SLIT2, SLITRK1, SMC1A, SNAP25, SNCA, SOCS2, SPDEF, SSR1, SST, STAT4, STK25, STXBP1, SULF1, SULT1A1, SUV39H1, SYP, SYT1, TAPBP, TBC1D9B (PMID 33512557)
- TCF4, TCTA, TCTN1, TERF2IP, TERT, TFDP1, TGFB3, TGFBR2, TM2D2, TM9SF3, TMEM167A, TMEM185A, TMEM65, TNC, TOMM34, TPI1, TPPP3, TRIB1, TRIM13, TRPV1, TSG101, TST, TUBB2A, TXNIP, UBA3, UBE2L6, UCHL1, UGDH, UHRF1, UNC50, VAPB, VEGFD, WDR7, WDTC1, WNT5A, YWHAB, ZDHHC16, ZDHHC6, ZEB2, ZMIZ1, ZNF318, ZNF367, ZNF451, ZNF589, ZNG1E (PMID 33512557)
- ATM, ATR, BRCA1, MGMT, PRKDC, TP53 (PMID 22227970)
- DKK2, SFRP2, SNAI1, WNT2B, WNT3A, WNT9A (PMID 19861542)
- BCL2, BCL2L1, NCOA3, RELA (PMID 19365708)
- CD44, MMP2, MMP9 (PMID 26884827)
- MMP7, RHOA (PMID 25322282)
- CCNE1 (PMID 29512685)
- CDC6 (PMID 34642769)
- CFLAR (PMID 22623043)
- NEK2 (PMID 28509438)
- NUP98 (PMID 17490514)

Deguelin results in increased expression of mRNA:
- ABCC4, ADO, AEN, AKAP8L, AKR1C3, ANLN, ANXA7, ARHGAP8, ARHGAP9, ARHGEF2, ARIH2, ARL1, ARNT, ARSG, ASCC3, ASCL1, ASNS, ASS1, ATF4, ATF5, ATG3, ATIC, ATRAID, AURKA, B2M, BAG3, BCAT1, BDNF, BIRC5, BLOC1S2, BNIP3L, BRD2, BSG, BTG3, CANX, CARS1, CASK, CBX4, CCNA2, CCNB1, CCNB2, CCNG1, CCNH, CCT6A, CDK1, CDK6, CDKN1B, CDKN3, CDT1, CEBPB, CENPF, CENPU, CEP55, CHAC1, CHEK1, CHKA, CHN1, CHUK, CISD1, CKS1B, CKS2, CLIC4, CLK1, CLPX, CLTC, CMSS1, COA6, COL4A2, COMT, CREBRF, CRKL, CSRNP1, CTH, CTNNAL1, CTSD, DBF4, DCTD, DDIT3, DEPDC1B, DHRS7, DHX15, DLAT, DLGAP5, DNAJB1, DNAJB9, DNAJC15, DNM1L, DPP10, DUSP14, DUSP3, DUSP4, EEA1, EEF1B2, EIF1, EIF2S2, EIF4B, EIF4EBP1, EPS15, ERO1A, ETF1, ETS1, EXOSC8, RUMY1, FAS, FGF2, FIBIN, FKBP4, FLNA, FOSL1, FOXJ3, FTH1, FTL, GABPB1, GADD45A, GATA2, GCLC, GCLM, GDF15, GOT1, GPHRA, GRB10, GRB14, GSR, GTF2E2, GTPBP8, H1-0, H1-2, H2AC11, H2AC15, H2AC19, H2AC6, H2AC8, H2BC12, H2BC14, H2BC15, H2BC3, H2BC5, H3C10, H3C2, H3C4, HAPSTR1, HBA2, HELLS, HERC5, HERPUD1, HES1, HEXB, HHIP, HMGA2, HMMR (PMID 33512557)
- HMOX1, HPRT1, HSD17B11, HSP90AA1, HSP90AB1, HSPA1B, HSPA4, HSPA6, HSPA8, HSPB1, HSPD1, HSPE1, HYOU1, IDH3A, IFI44L, IFRD1, IFRD2, IKBIP, IPO5, IQGAP1, JMJD6, KAT6A, KCNJ8, KCTD9, KEAP1, KHDRBS3, KIF15, KIF20A, KIF23, KIF2C, KNL1, KRT17, KTN1, LEF1, LRP4, LSM2, MAP1LC3B, MAPK1IP1L, MCUR1, MDM2, ME1, ME2, MND1, MRPL19, MRPL58, MSH6, MT1E, MT1G, MT2A, MTF2, MTHFD1, MTHFD2, MYC, NAMPT, NCAPH, NCK1, NDUFV3, NEIL3, NEK2, NEUROD1, NFE2L1, NOP58, NOTCH2, NQO1, NR3C1, NRIP1, NUDT9, NUF2, NUS1P3, NVL, OAZ1, OIP5, OXA1L, PAFAH1B1, PARP2, PBK, PDHX, PGA5, PGM1, PHGDH, PLIN2, PLP2, POLE3, POLR2H, PPIE, PPP1CB, PPP1CC, PRELID3B, PRKACB, PRMT5, PRR11, PSAT1, PSEN1, PSMA1, PTK2, RABGGTB, RAD21, RALA, RARA, RBM6, RHEBP1, RPL11, RPL17, RPL26, RPL28, RPL3, RPL36, RPL4, RPL8, RPL9, RPP40, RPS13, RPS18, RPS2, RPS25, RPS3, RPS5, RPS7, RRP1B, RRP8, RRS1, RSL24D1, RXYLT1, SENP6, SEPHS2, SESN2, SGO2, SH3GLB1, SKA1, SLBP, SLC25A6, SLC2A1, SLC30A1, SLC35F2, SLC38A1, SLC3A2, SLC71A1, SLC7A5, SMAD5, SMARCC1, SMC3, SMC4, SNAI2, SNHG8, SPAG5, SPOPL, SPRED2, SQSTM1, SRP72, SRSF10 (PMID 33512557)
- SSB, SUPV3L1, SYPL1, SYTL1, TACC3, TAF7, TAF9, TAGLN, TBPL1, TGFB1, TMEM126A, TNFRSF10B, TOMM20, TOP2A, TP53, TPX2, TRAM2, TRIB3, TSC22D3, TTK, TXNDC5, TXNRD1, TXNRD2, UBE2C, UNC45A, USO1, USP6NL, UTP14A, VDAC2, VEGFA, VIM, WARS1, WDR43, XBP1, XRN2, ZFAND1, ZFAND2A, ZBTB35, ZNF274 (PMID 33512557)
- CDH3, CDH7, CDH9, CLDN2, CLDN5, DKK4, FRZB, FZD10, FZD4, FZD8, IHH, SOX14, SOX30, SOX5, TCF4, WIF1, WNT10A, WNT11, WNT2 (PMID 19861542)
- KLHL24, NOS3, PFKP (PMID 34642769)
- BAX, CDKN1A (PMID 29512685)
- CDH1 (PMID 22986522)

Deguelin results in decreased expression of protein:
- AKT1, CDK4, CDKN1A, EGFR, IGF1R, KDR, MAP2K1, MTOR, PDK1, PIK3CA, RPS6, RPS6KB1 (PMID 19139008)
- ERN1, MAP2K7, MMP1, MMP13, NOS2, PTGS2, PTK2, RHOA, ROCK1, SOS1 (PMID 25322282)
- BCL2, BCL2L1, NCOA3, RELA (PMID 19365708)
- CD44, MMP2, MMP9, RAC1 (PMID 26884827)
- CDH2, SNAI1, VIM (PMID 22986522)
- CTNNB1, MCL1, MYC (PMID 21472727)
- EPAS1, MAP2K2, NOS3 (PMID 19336726)
- BIRC5, XIAP (PMID 17035597)
- CCND1, RB1 (PMID 15960896)
- MKI67 (PMID 22623043)
- NEK2 (PMID 28509438)
- NUP98 (PMID 17490514)
- VEGFA (PMID 17764071)

Deguelin metabolite results in decreased expression of protein:
- AKT1, CDK4, CDKN1A, EGFR, IGF1R, KDR, MAP2K1, MTOR, PDK1, PIK3CA, RPS6, RPS6KB1 (PMID 19139008)

Deguelin results in decreased phosphorylation of protein:
- EIF4EBP1, MTOR, RPS6, RPS6KB1 (PMID 27255535)
- AKT1 (PMID 18593368)
- GSK3B (PMID 19336726)
- RELA (PMID 22623043)
- SMAD3 (PMID 22986522)

Deguelin results in increased expression of protein:
- BAK1, BAX (PMID 26592500)
- CDH1, KRT18 (PMID 22986522)
- TIMP1, TIMP2 (PMID 25322282)

Deguelin results in increased activity of protein:
- SRC, STAT3 (PMID 19139008)
- CASP3 (PMID 19336726)
- ODC1 (PMID 9834970)

Deguelin affects the phosphorylation of protein:
- AKT1, MAPK1, MAPK3 (PMID 25322282)

Deguelin results in increased phosphorylation of protein:
- EIF2AK3, JUN (PMID 25322282)
- STAT6 (PMID 19139008)

Deguelin results in increased cleavage of protein:
- CASP3 (PMID 18593368)
- PARP1 (PMID 17035597)

Deguelin metabolite results in increased expression of protein modified form:
- CASP7, PARP1 (PMID 19139008)

Deguelin results in increased expression of protein modified form:
- CASP7, PARP1 (PMID 19139008)

Deguelin results in increased degradation of protein:
- CTNNB1 (PMID 21472727)
- HIF1A (PMID 17764071)

Deguelin metabolite results in decreased expression of protein modified form:
- EIF4EBP1, RPS6 (PMID 19139008)

Deguelin results in decreased expression of protein modified form:
- EIF4EBP1, RPS6 (PMID 19139008)

Deguelin results in decreased secretion of protein:
- ENO2, SERPINB3 (PMID 26884827)

Deguelin metabolite results in increased activity of protein:
- SRC, STAT3 (PMID 19139008)

Deguelin affects the localization of protein:
- CDH1 (PMID 22986522)

Deguelin affects the expression of mRNA:
- CYP3A5 (PMID 34642769)

Deguelin affects the expression of protein:
- MAP3K3 (PMID 25322282)

Deguelin results in decreased activity of protein:
- MMP9 (PMID 25322282)

Deguelin metabolite results in increased phosphorylation of protein:
- STAT6 (PMID 19139008)

Interactions in context:
- deguelin inhibits the reaction [Oxygen deficiency results in increased expression of ADM mRNA] (PMID 22745725)
- deguelin results in increased expression of and affects the localization of AIFM1 protein (PMID 26592500)
- deguelin inhibits the reaction [TNF protein results in increased phosphorylation of and results in increased activity of AKT1 protein] (PMID 17015749)
- deguelin inhibits the reaction [Oxygen deficiency results in increased expression of ANGPTL4 mRNA] (PMID 22745725)
- deguelin results in decreased expression of and affects the localization of AR protein (PMID 27255535)
- deguelin inhibits the reaction [TNF protein results in increased expression of BCL2 mRNA] (PMID 22623043)
- deguelin inhibits the reaction [TNF protein results in increased expression of BCL2L1 mRNA] (PMID 22623043)
- deguelin inhibits the reaction [Docetaxel results in increased expression of BIRC5 protein] (PMID 17035597)
- deguelin inhibits the reaction [Doxorubicin results in increased expression of BIRC5 protein] (PMID 17035597)
- deguelin inhibits the reaction [Oxygen deficiency results in increased expression of CA9 mRNA] (PMID 22745725)
- [NPM1 protein mutant form results in increased susceptibility to deguelin] which results in increased cleavage of CASP3 protein (PMID 25242579)
- [NPM1 protein mutant form results in increased susceptibility to deguelin] which results in decreased expression of and results in increased activity of CASP6 protein (PMID 25242579)
- [NPM1 protein mutant form results in increased susceptibility to deguelin] which results in decreased expression of and results in increased activity of CASP8 protein (PMID 25242579)
- deguelin inhibits the reaction [TNF protein results in increased expression of CCL5 mRNA] (PMID 28529457)
- benzyloxycarbonylleucyl-leucyl-leucine aldehyde inhibits the reaction [deguelin results in decreased expression of CCND1 protein] (PMID 21472727)
- deguelin inhibits the reaction [TNF protein results in increased expression of CCND1 protein] (PMID 17015749)
- [deguelin results in increased degradation of CTNNB1 protein] which results in decreased expression of CCND1 protein (PMID 21472727)
- [NPM1 protein mutant form results in increased susceptibility to deguelin] which results in increased expression of CD14 protein (PMID 25242579)
- deguelin inhibits the reaction [TGFB1 protein results in increased expression of CDH1 protein] (PMID 22986522)
- deguelin promotes the reaction [CTNNB1 protein binds to CDH1 protein] (PMID 22986522)
- [deguelin results in decreased expression of NPM1 protein mutant form] which results in decreased expression of CDKN1A protein (PMID 25242579)
- [deguelin results in decreased expression of NPM1 protein mutant form] which results in decreased expression of CEBPA protein (PMID 25242579)
- deguelin inhibits the reaction [TNF protein results in increased expression of CFLAR mRNA] (PMID 22623043)
- benzyloxycarbonylleucyl-leucyl-leucine aldehyde inhibits the reaction [deguelin results in decreased expression of CTNNB1 protein] (PMID 21472727)
- benzyloxycarbonylleucyl-leucyl-leucine aldehyde inhibits the reaction [deguelin results in increased degradation of CTNNB1 protein] (PMID 21472727)
- [deguelin results in increased degradation of CTNNB1 protein] which results in decreased expression of MYC protein (PMID 21472727)
- deguelin inhibits the reaction [TNF protein results in increased expression of CXCL8 mRNA] (PMID 22623043)
- deguelin inhibits the reaction [Oxygen deficiency results in increased expression of CXCR4 mRNA] (PMID 22745725)
- deguelin inhibits the reaction [Oxygen deficiency results in increased expression of EGLN3 mRNA] (PMID 22745725)
- deguelin inhibits the reaction [Oxygen deficiency results in increased expression of ENTPD1 protein] (PMID 27899277)
- benzyloxycarbonylleucyl-leucyl-leucine aldehyde inhibits the reaction [deguelin results in increased degradation of HIF1A protein] (PMID 17764071)
- deguelin inhibits the reaction [IGF1 protein results in increased expression of HIF1A protein] (PMID 17764071)
- deguelin inhibits the reaction [Oxygen deficiency results in increased expression of HIF1A protein] (PMID 17764071, 18575727, 19139008)
- deguelin metabolite inhibits the reaction [Oxygen deficiency results in increased expression of HIF1A protein] (PMID 19139008)
- deguelin inhibits the reaction [Oxygen deficiency results in increased expression of ICAM1 mRNA] (PMID 22745725)
- deguelin inhibits the reaction [Oxygen deficiency results in increased expression of ICAM1 protein] (PMID 22745725)
- deguelin inhibits the reaction [TNF protein results in increased expression of ICAM1 protein] (PMID 17015749)
- deguelin inhibits the reaction [IGF1 protein results in increased expression of VEGFA mRNA] (PMID 17764071)
- deguelin inhibits the reaction [Oxygen deficiency results in increased expression of IL10 mRNA] (PMID 22745725)
- [NPM1 protein mutant form results in increased susceptibility to deguelin] which results in increased expression of ITGAM protein (PMID 25242579)
- deguelin inhibits the reaction [TGFB1 protein results in decreased expression of KRT18 protein] (PMID 22986522)
- deguelin inhibits the reaction [Oxygen deficiency results in increased expression of LOX mRNA] (PMID 22745725)
- deguelin results in decreased expression of and results in decreased activity of MMP2 protein (PMID 25322282)
- deguelin inhibits the reaction [TNF protein results in increased expression of MMP9 protein] (PMID 17015749)
- deguelin inhibits the reaction [TNF protein results in increased expression of MUC mRNA] (PMID 28529457)
- benzyloxycarbonylleucyl-leucyl-leucine aldehyde inhibits the reaction [deguelin results in decreased expression of MYC protein] (PMID 21472727)
- deguelin inhibits the reaction [TNF protein results in increased expression of MYC protein] (PMID 17015749)
- deguelin inhibits the reaction [TNF protein results in increased degradation of and results in increased phosphorylation of NFKBIA protein] (PMID 28529457)
- deguelin inhibits the reaction [TNF protein results in increased phosphorylation of and results in increased degradation of NFKBIA protein] (PMID 17015749, 22623043)
- [deguelin results in decreased expression of NPM1 protein mutant form] which results in decreased expression of TP53 protein (PMID 25242579)
- NPM1 protein mutant form results in increased susceptibility to deguelin (PMID 25242579)
- [NPM1 protein mutant form results in increased susceptibility to deguelin] which results in increased cleavage of PARP1 protein (PMID 25242579)
- deguelin inhibits the reaction [Oxygen deficiency results in increased expression of NT5E protein] (PMID 27899277)
- deguelin inhibits the reaction [TNF protein results in increased cleavage of PARP1 protein] (PMID 17015749)
- deguelin inhibits the reaction [TNF protein results in increased expression of PTGS2 protein] (PMID 17015749)
- deguelin inhibits the reaction [TNF protein affects the localization of and results in increased phosphorylation of RELA protein] (PMID 28529457)
- deguelin inhibits the reaction [TNF protein results in increased phosphorylation of and affects the localization of RELA protein] (PMID 17015749)
- deguelin inhibits the reaction [TNF protein results in increased expression of SELE mRNA] (PMID 28529457)
- deguelin inhibits the reaction [TGFB1 protein affects the localization of SMAD4 protein] (PMID 22986522)
- deguelin inhibits the reaction [TGFB1 protein results in increased expression of SNAI1 protein] (PMID 22986522)
- deguelin inhibits the reaction [Tretinoin results in increased activity of STS protein] (PMID 16178010)
- deguelin inhibits the reaction [TNF protein results in increased expression of TSLP mRNA] (PMID 28529457)
- deguelin inhibits the reaction [Oxygen deficiency results in increased expression of VEGFA mRNA] (PMID 17764071, 22745725)
- deguelin inhibits the reaction [Oxygen deficiency results in increased expression of VEGFA protein] (PMID 18575727)
- VEGFA protein results in decreased susceptibility to deguelin (PMID 17764071)

Effects on cell and tissue processes:
- deguelin results in increased actin cytoskeleton reorganization, in Lung, Cell Line, Tumor (PMID 26884827)
- deguelin results in increased apoptotic process, in Lung, Cell Line, Tumor (PMID 26592500)
- deguelin results in increased apoptotic process, in Pancreas, Cell Line, Tumor (PMID 22986522)
- deguelin results in increased apoptotic process, in Gastrointestinal Tract, Cell Line, Tumor (PMID 29512685)
- [NPM1 protein mutant form results in increased susceptibility to deguelin] which results in increased apoptotic process, in Blood, Cell Line, Tumor (PMID 25242579)
- deguelin affects ATP metabolic process, in Neurons, Cell Line, Transformed, Intracellular Space (PMID 33512557)
- deguelin affects ATP metabolic process, in Hep G2 Cells, Cytoplasm (PMID 34642769)
- [deguelin affects ATP metabolic process] which results in decreased abundance of Adenosine Triphosphate, in Neurons, Cell Line, Transformed, Intracellular Space (PMID 33512557)
- [deguelin affects ATP metabolic process] which results in decreased abundance of Adenosine Triphosphate, in Hep G2 Cells, Cytoplasm (PMID 34642769)
- deguelin affects calcium ion homeostasis, in Lung, Cell Line, Tumor (PMID 26592500)
- deguelin results in increased cell death, in Bone and Bones, Cell Line, Tumor (PMID 25322282)
- deguelin results in increased cell death, in Pancreas, Cell Line, Tumor (PMID 22986522)
- deguelin results in increased cell death, in Hep G2 Cells, Spheroids, Cellular (PMID 32607615)
- [NPM1 protein mutant form results in increased susceptibility to deguelin] which results in increased cell differentiation, in Blood, Cell Line, Tumor (PMID 25242579)
- deguelin results in decreased cell migration, in Bone and Bones, Cell Line, Tumor (PMID 25322282)
- deguelin results in decreased cell migration, in Lung, Cell Line, Tumor (PMID 26884827)
- deguelin results in decreased cell migration, in Pancreas, Cell Line, Tumor (PMID 22986522)
- deguelin affects cell population proliferation, in Prostate, Cell Line, Tumor (PMID 23862226)
- deguelin results in decreased cell population proliferation, in Lung, Cell Line, Tumor (PMID 26592500, 26884827)
- deguelin results in decreased cell population proliferation, in Pancreas, Cell Line, Tumor (PMID 22986522)
- deguelin results in decreased cell population proliferation, in Gastrointestinal Tract, Cell Line, Tumor (PMID 29512685)
- deguelin results in decreased cell population proliferation, in Hep G2 Cells (PMID 34642769)
- [NPM1 protein mutant form results in increased susceptibility to deguelin] which results in decreased cell population proliferation, in Blood, Cell Line, Tumor (PMID 25242579)
- deguelin results in decreased cellular metabolic process, in Kidney, Cell Line, Transformed (PMID 32607615)
- deguelin results in decreased cellular metabolic process, in Neurons, Cell Line, Transformed (PMID 33512557)
- deguelin results in decreased cellular metabolic process, in Neurons, Cell Line, Tumor (PMID 33512557)
- [Deoxyglucose results in increased susceptibility to deguelin] which results in decreased cellular metabolic process, in Hep G2 Cells (PMID 34642769)
- [Galactose results in increased susceptibility to deguelin] which results in decreased cellular metabolic process, in Hep G2 Cells (PMID 32607615, 34642769)
- deguelin results in decreased cellular respiration, in Kidney, Cell Line, Transformed (PMID 32607615)
- deguelin results in decreased cellular respiration, in Hep G2 Cells (PMID 32607615)
- deguelin results in decreased cellular respiration, in Neurons, Cell Line, Transformed, Mitochondria (PMID 33512557)
- deguelin inhibits the reaction [TGFB1 protein results in increased epithelial to mesenchymal transition], in Pancreas, Cell Line, Tumor (PMID 22986522)
- deguelin results in decreased filopodium assembly, in Lung, Cell Line, Tumor (PMID 26884827)
- deguelin results in increased glycolytic process, in Kidney, Cell Line, Transformed (PMID 32607615)
- deguelin results in increased glycolytic process, in Hep G2 Cells (PMID 32607615)
- deguelin results in decreased lamellipodium assembly, in Lung, Cell Line, Tumor (PMID 26884827)
- deguelin affects negative regulation of cell migration, in Lung, Cell Line, Tumor (PMID 28509438)
- deguelin results in increased negative regulation of cell population proliferation, in Mammary Glands, Human, Cell Line, Tumor (PMID 27255535)
- deguelin affects negative regulation of epithelial to mesenchymal transition, in Lung, Cell Line, Tumor (PMID 28509438)
- deguelin results in increased negative regulation of mitotic cell cycle, in Gastrointestinal Tract, Cell Line, Tumor (PMID 29512685)
- deguelin results in increased negative regulation of protein import into nucleus, in Mammary Glands, Human, Cell Line, Tumor (PMID 27255535)
- [deguelin results in increased negative regulation of protein import into nucleus] which affects the localization of AR protein, in Mammary Glands, Human, Cell Line, Tumor (PMID 27255535)
- deguelin results in decreased neuron projection development, in Neurons, Cell Line, Transformed (PMID 33512557)
- deguelin results in decreased neuron projection development, in Neurons, Cell Line, Tumor (PMID 33512557)
- deguelin analog results in increased positive regulation of cell death, in MCF-7 Cells (PMID 9282833)
- deguelin results in increased positive regulation of cell death, in MCF-7 Cells (PMID 9282833)
- deguelin results in increased positive regulation of cell death, in Human Umbilical Vein Endothelial Cells (PMID 25976766)
- deguelin results in increased positive regulation of cell death, in Bronchi, Epithelial Cells, Cell Line (PMID 25976766)
- deguelin results in increased positive regulation of cell death, in Retinal Pigment Epithelium, Cell Line (PMID 25976766)
- deguelin results in increased positive regulation of cell death, in Lung, Cell Line, Tumor (PMID 25976766)
- deguelin affects regulation of mitochondrial membrane potential, in Lung, Cell Line, Tumor (PMID 26592500)
- deguelin affects regulation of mitochondrial membrane potential, in Kidney, Cell Line, Transformed, Mitochondria (PMID 32607615)
- deguelin affects regulation of mitochondrial membrane potential, in Hep G2 Cells, Mitochondria (PMID 32607615, 34642769)
- deguelin affects regulation of mitochondrial membrane potential, in Neurons, Cell Line, Tumor, Mitochondria (PMID 33512557)
- deguelin inhibits the reaction [TGFB1 protein results in increased wound healing, spreading of cells], in Pancreas, Cell Line, Tumor (PMID 22986522)
- deguelin results in decreased wound healing, spreading of cells, in Pancreas, Cell Line, Tumor (PMID 22986522)
- deguelin results in decreased wound healing, spreading of cells, in Gastrointestinal Tract, Cell Line, Tumor (PMID 29512685)
